A compound

Properties
Formula: C6H8ClN7O
Exact mass: 229.0479
Mol weight: 229.63

The compound described above: Amiloride
KEGG compound C06821

Comment
Same as: D07447

Cross-references
CAS: 2609-46-3
PubChem: 9039
ChEBI: 2639
PDB-CCD: AMR[PDBj]
NIKKAJI: J9.514A
